BRCA1-C complex
Organism: Homo sapiens
Complex Portal accession: CPX-4441
Also called: BRCA1 - CtIP complex; BRCA1 - CtBP-interacting protein complex; BRCA1 - RBBP8 endonuclease complex

Endo- and Exonuclease complex that plays a central role in double-stranded break repair (DSB), DNA recombination, maintenance of telomere integrity and meiosis. It possesses single-strand endonuclease activity and double-strand-specific 3-prime-5-prime exonuclease activity, which are provided by MRN. The complex formation of BRCA1-CtIP-MRN is important for facilitating DSB resection to generate single-stranded DNA that is needed for homologous recombination-mediated DSB repair, a process that also involves EXO1 (Q9UQ84) and DNA2 (P51530). It is required for tolerance to etoposide during DNA replication, for DNA topoisomerase 2-DNA adduct removal, and for subsequent processing of DNA ends to generate a 3-prime ssDNA. It is critical for G2-M checkpoint control in response to ionising radiation, to ensure that entry into mitosis is transiently inhibited to avoid aberrant chromosome segregation. BRCA1-C complex is also important for restart of stalled replication forks.

Properties: CDK phosphorylation of CtIP at T847 is required for DSB resection and homologous recombination in the S and G2 phase. S664/S745 phosphorylated by ATM (Q13315) is required for CtIP recruitment to DNA damage sites and DSB end resection.

Gene Ontology: mitotic G2/M transition checkpoint (GO:0044818); BRCA1-C complex (GO:0070533); homologous recombination (GO:0035825); ATPase activity (GO:0016887); 3'-5'-exodeoxyribonuclease activity (GO:0008296); single-stranded DNA endodeoxyribonuclease activity (GO:0000014); DNA strand resection involved in replication fork processing (GO:0110025); nucleus (GO:0005634)

Components:
the complex MRN double-strand break repair complex (CPX-4442)
the complex BRCA1-BARD1 complex (CPX-715)
RBBP8 (DNA endonuclease RBBP8, UniProt Q99708)

All protein subunits: BARD1, BRCA1, MRE11, NBN, RAD50, RBBP8
Disease: Hereditary breast and ovarian cancer syndrome [Orphanet:145]: An autosomal dominant inherited syndrome caused by mutations in the BRCA1 or BRCA2 genes. Patients are at high risk of developing breast cancer, particularly before the age of fifty, high risk of developing a second primary breast cancer, and high risk of developing both breast and ovarian cancer.
EC: 3.1, 3.6
PDB structures: 1y98, 5gox, 3t1i, 4d2h, 1jm7
hu.MAP: huMAP3_00528.1
Evidence: biological system reconstruction evidence based on inference from background scientific knowledge used in manual assertion (ECO:0005547)
References: PMID 25400280, PMID 16101277, PMID 22369660, PMID 29709199, PMID 30657944, PMID 16391231, PMID 18171670, PMID 27652321